C1a-C2a:N1c+*-*+O0:*-*
KEGG reaction class RC00185 (atom-type changes at the reaction centre, the different atoms and the matched atoms)

[Substrate-product pairs]
- Formaldehyde / Trimethylamine
- Formaldehyde / Protein N6,N6-dimethyl-L-lysine

[Reactions]
- Trimethylamine + H2O + Electron-transferring flavoprotein <=> Dimethylamine + Formaldehyde + Reduced electron-transferring flavoprotein (R02511)
- Protein N6,N6-dimethyl-L-lysine + 2-Oxoglutarate + Oxygen <=> Protein N6-methyl-L-lysine + Succinate + Formaldehyde + CO2 (R09510)
- Protein N6,N6-dimethyl-L-lysine + 2 2-Oxoglutarate + 2 Oxygen <=> Protein lysine + 2 Succinate + 2 Formaldehyde + 2 CO2 (R10056)

[Orthologs]
- dimethylamine/trimethylamine dehydrogenase [EC:1.5.8.1 1.5.8.2] (K00317)
- F-box and leucine-rich repeat protein 10/11 [EC:1.14.11.27] (K10276)
